Hypothetical role of IL-6 in oncogenesis and tumor-associated thrombocytosis
Thrombocytosis and Effects of IL-6 Knock-Out in a Colitis-Associated Cancer Model. Valeria Josa, et al. Int J Mol Sci. 2020 Sep;21(17):6218. PMC7504541, F9

Hypothetical role of IL-6 in oncogenesis and tumor-associated thrombocytosis. IL-6 is produced in the tumor microenvironment both by mononuclear and tumor cells. Elevated levels of IL-6 induce thrombopoietin production in the liver, which in turn activates the maturation of megakaryocytes and the production of platelets resulting elevated platelet count. Simultaneously, IL-6 binds to the soluble form of IL-6 receptor (sIL-6R) and activates the gp130/JAK/STAT3 pathway leading to the translocation of phosphorylated STAT3 homodimer to the nucleus in the tumor cells and to the transcription of different genes inducing proliferation, cell growth and the inhibition of apoptosis. mIL-6R—membrane-bound IL-6 receptor, TPO—thrombopoietin, ADAM17—a disintegrin and metalloproteinase 17; STAT3—signal transducer and activator transcription 3.

Automatic matches of the figure's words to Homo sapiens gene names (unchecked): ADAM17, TPO, STAT3
